L-arabinose Degradation (MetaCyc pathway class)

ModelSEED biochemistry holds 29 reactions in this class.

Broader classes: Sugar Alcohol Degradation; Sugar Degradation; Sugar Derivative Degradation; Carbohydrate Degradation; Secondary Metabolite Degradation; Degradation/Utilization/Assimilation

Pathways whose reactions all fall in this class (4):
- L-arabinose degradation I (5 reactions)
- L-arabinose degradation II (5 reactions)
- L-arabinose degradation III (16 reactions)
- L-arabinose degradation IV (16 reactions)